HSF4 (heat shock transcription factor 4)
Homo sapiens, TRRUST v2

Content: regulatory links found by sentence-based text mining and checked by hand

Activated targets (1):
- DNASE2B (deoxyribonuclease 2 beta): PMID 23507146

Targets, direction not stated (3):
- CRYGC (crystallin gamma C): PMID 19250318
- HIF1A (hypoxia inducible factor 1 subunit alpha): PMID 21258402
- RAD51 (RAD51 recombinase): PMID 22587838
